Hypoxia-inducible factor-1A: A critical target for inhibiting the metastasis of hepatocellular carcinoma
Hypoxia-inducible factor-1α: A critical target for inhibiting the metastasis of hepatocellular carcinoma. Huan Chen, et al. Oncol Lett. 2022 Aug;24(2):284. PMC9260738, F1

Structure and synthetic pathway of HIF-1α. (A) Structure of HIF-1α. (B) (a) High expression of HDAC5 in hepatocellular carcinoma leads to silencing of HIPK2, which in turn induces the upregulation of HIF-1α. (b) M2-phenotype TAMs release IL-1β in the presence of persistent hypoxia and inflammation, which promotes HIF-1α synthesis. (c) DAAM can induce HIF-1α by reducing the expression of VHL in hepatoma cells. (d) Activated HSCs promote the upregulation of TGM2 in HCC cells through inflammatory signals, which can cause VHL depletion and lead to HIF-1α accumulation. TAMs, tumor-associated macrophages; IL-1β, interleukin-1β; HDAC5, histone deacetylase5; HIF-1α, hypoxia-inducible factor-1α; HIPK2, recombinant homeodomain interacting protein kinase 2; HSCs, hepatic stellate cells; VHL, Von Hippel-Lindau; TGM2, transglutaminase 2; DAAM, Dishevelled-associated activator of morphogenesis.

Possible Homo sapiens genes, matched automatically to the figure's text: TAM, HIPK2, TGM2, VHL, HIF1A, NDUFA13
Possible Mus musculus genes, matched automatically to the figure's text: Hipk2, Tgm2, Vhl, Hif1a
